ILF3: innate immunity interactions
Curated in InnateDB. Organism: Homo sapiens.

- BMI1 interacts with ILF3 (physical association). coimmunoprecipitation, epithelial cell, prostate gland, PMID 24457600; affinity chromatography technology, PMID 24457600
- CSF2 interacts with ILF3 (physical association; CSF2 rna). affinity chromatography technology, epithelial cell, cervical cancer cell line, PMID 12565831
- Complex of 7 interactors (physical association). confocal microscopy, epithelial cell, carcinoma cell line, PMID 24120475; coimmunoprecipitation, epithelial cell, carcinoma cell, PMID 24120475
- EED interacts with ILF3 (physical association). anti bait coimmunoprecipitation, epithelial cell, prostate gland, PMID 24457600; affinity chromatography technology, PMID 24457600
- ELAVL1 interacts with ILF3 (physical association). coimmunoprecipitation, epithelial cell, cervical cancer cell line, PMID 17620417; affinity chromatography technology, epithelial cell, cervical cancer cell line, PMID 17620417
- EZH2 interacts with ILF3 (physical association). anti bait coimmunoprecipitation, epithelial cell, prostate gland, PMID 24457600; affinity chromatography technology, PMID 24457600
- GAPDH interacts with ILF3 (physical association; GAPDH rna). affinity chromatography technology, epithelial cell, cervical cancer cell line, PMID 18490444
- HMOX1 interacts with ILF3 (physical association; HMOX1 rna). coimmunoprecipitation, fibroblast, lung cell line, PMID 19289500; affinity chromatography technology, fibroblast, lung cell line, PMID 19289500
- HNRNPD interacts with ILF3 (physical association). affinity chromatography technology, epithelial cell, cervical cancer cell line, PMID 17620417
- HNRNPD interacts with ILF3 (physical association). coimmunoprecipitation, epithelial cell, cervical cancer cell line, PMID 17620417; affinity chromatography technology, epithelial cell, cervical cancer cell line, PMID 17620417
- ILF3 interacts with DUSP1 (physical association; DUSP1 rna). affinity chromatography technology, epithelial cell, cervical cancer cell line, PMID 18490444; coimmunoprecipitation, epithelial cell, cervical cancer cell line, PMID 18490444
- ILF3 interacts with IL13 (physical association; IL13 dna). affinity chromatography technology, T cell, T-lymphocyte cell line, PMID 20051514; chromatin immunoprecipitation assay, T cell, T-lymphocyte cell line, PMID 20051514
- ILF3 interacts with IL2 (physical association; IL2 dna). chromatin immunoprecipitation assays, T cell, T-lymphocyte cell line, PMID 17389650
- ILF3 interacts with ILF2 (physical association). coimmunoprecipitation, T cell, T-lymphocyte cell line, PMID 17389650; affinity chromatography technology, PMID 17389650; affinity chromatography technology, PMID 11739746; affinity chromatography technology, PMID 21969602
- ILF3 interacts with TIA1 (physical association). affinity chromatography technology, epithelial cell, cervical cancer cell line, PMID 17620417
- ILF3 interacts with TIA1 (physical association). coimmunoprecipitation, epithelial cell, cervical cancer cell line, PMID 17620417; affinity chromatography technology, epithelial cell, cervical cancer cell line, PMID 17620417
- ILF3 interacts with TIAL1 (physical association; TIAL1 rna). coimmunoprecipitation, epithelial cell, cervical cancer cell line, PMID 17620417; affinity chromatography technology, epithelial cell, cervical cancer cell line, PMID 17620417
- ILF3 physically associates with ILF3 (physical association; ILF3 as self, ILF3 as self). coimmunoprecipitation, epithelial cell, cervical cancer cell line, PMID 17620417; affinity chromatography technology, epithelial cell, cervical cancer cell line, PMID 17620417
- KHSRP interacts with ILF3 (physical association; KHSRP rna). coimmunoprecipitation, epithelial cell, cervical cancer cell line, PMID 17620417; affinity chromatography technology, epithelial cell, cervical cancer cell line, PMID 17620417
- RNF2 interacts with ILF3 (physical association). anti bait coimmunoprecipitation, epithelial cell, prostate gland, PMID 24457600; affinity chromatography technology, PMID 24457600
- SUZ12 interacts with ILF3 (physical association). anti bait coimmunoprecipitation, epithelial cell, prostate gland, PMID 24457600; affinity chromatography technology, PMID 24457600
- TNFRSF10B interacts with ILF3 (physical association). coimmunoprecipitation, pancreatic ductal cell, pancreatic adenocarcinoma cell line, PMID 24120475
- TYMS interacts with ILF3 (physical association; TYMS rna). coimmunoprecipitation, epithelial cell, cervical cancer cell line, PMID 17620417